Gene list: KEGG_ETHER_LIPID_METABOLISM
Species: Arabidopsis thaliana
Database: PlantGSEA
Description: Ether lipid metabolism

NA
Authors: Liming Lai and Xijin Ge
Collection: KEGG

Genes (15):
AAPT1, AT1G80950, AT2G45670, AT5G10050, NPC1, NPC2, NPC4, PLDALPHA1, PLDALPHA3, PLDBETA1, PLDEPSILON, PLDGAMMA1, PLDGAMMA3, PLDP1, PLDP2
